T3-actions from genomic and non-genomic effects on cell adhesion and differentiation during vertebrate development
E-cadherin roles in animal biology: A perspective on thyroid hormone-influence. María Fernanda Izaguirre, et al. Cell Commun Signal. 2016;14:27. PMC5097364, F4

T3-actions from genomic and non-genomic effects on cell adhesion and differentiation during vertebrate development. THs modulate energy metabolism, growth and development by independent mechanisms. While thyroid calorigenesis is influenced predominantly via nuclear receptors, many of the TH effects over development are thought to be mediated via cytosolic and membrane partners. E-cadherin trans-interaction triggers activation of the phosphatidylinositol-3-kinase (PI3K)–Akt–protein kinase B pathway bound to β-catenin, generating phosphatidylinositol-(3,4,5)-triphosphate (PIP3), recruitment of guanine nucleotide exchange factors, activation of Rac1 or Cdc42 and Akt, and reduction of Rho activation. In addition, TRα or TRβ forms a cytoplasmic complex with the p85 subunit of PI3K, inducing protein kinaseB/Akt nuclear translocation and inhibition of the Wnt/β-catenin pathway through its interaction and consequent sequestration of β-catenin. The process results in down-regulation of cell proliferation. Simultaneously, TH binding to TRs causes heterodimerization with retinoid X receptors (RXRs), binding to T3 response elements located within the genomic regions and shooting target gene transcription. In the absence of T3, TRs interact with co-repressor proteins to inhibit target gene transcription. Following T3 binding, co-repressors are displaced and co-activator proteins are recruited to the ligand-bound TR complex, facilitating T3-dependent activation of the target genes. Besides the TR-mediated functions, THs also exert rapid non-genomic actions that are initiated at the cell membrane. Integrin αvβ3 is a specific membrane receptor for THs, which mediate activation of the mitogen-activated protein kinase (MAPK) intracellular cascade. TH-dependent MAPK activation subsequently results in modulation of the membrane potential by regulation of ion channels, activation of the Na+/K+ exchanger and Ca2+ATPase, or regulation of actin cytoskeletal components anchored at the cell membrane. TH-activated MAPK, in turn, can rapidly translocate to the nucleus inducing serine phosphorylation of TRs, thereby resulting in the induction of angiogenesis or tumor cell proliferation. Nuclear targets for phosphorylated TRs include the transcription factors p53, STAT1a and STAT3

Possible Homo sapiens genes, matched automatically to the figure's text: APC, TRB, TRA, RAC1, STAT1, CDH1, CTNNB1
Possible Mus musculus genes, matched automatically to the figure's text: Apc, Br, Rac1, Stat1, Cdh1, Ctnnb1
